Caption: Pathway of histo-blood group antigen synthesis with assignment of phenotype (Lewis and secretor status) in accordance with the presence of a functional phenotype or allele for the FUT2 gene (encoding α (1,2) fucosyltransferase) and FUT3 gene (encoding enzyme with α(1,3) and α(1,4) fucosyltransferase activities).
Paper: Effects of Child and Maternal Histo-Blood Group Antigen Status on Symptomatic and Asymptomatic Enteric Infections in Early Childhood. Josh M Colston, et al. J Infect Dis. 2019 Jul 1;220(1):151-162. PMC6548901, F2
Pathway figure: Effects of Child and Maternal Histo-Blood Group Antigen Status on Symptomatic and Asymptomatic Enteric Infections in Early Childhood
